Organism: Enterobacteriales
Source: RegPrecise 3
Regulator type: Transcription factor
Regulation mode: repressor
Genomes: Salmonella typhimurium LT2 (12 genes); Escherichia coli str. K-12 substr. MG1655 (10 genes)
Most common sites: TTGGAAAAATATTCCAA, TTGGAATATTTTTCCAA, TTGGAAACTTTTTCCAA, TTGGAAAAATTTTCCAA

Regulated gene orthologs, most conserved first:
- allA (ureidoglycolate hydrolase): 2 of 2 genomes (STM0515, b0505)
- allR (transcriptional repressor of allantoin utilization): 2 of 2 genomes (STM0516, b0506)
- allS (DNA-binding transcriptional activator of the allD operon): 2 of 2 genomes (STM0514, b0504)
- gcl (glyoxylate carboligase): 2 of 2 genomes (STM0517, b0507)
- hyi (hydroxypyruvate isomerase): 2 of 2 genomes (STM0518, b0508)
- glxR (tartronic semialdehyde reductase): 2 of 2 genomes (STM0519, b0509)
- ybbW (putative allantoin transporter, NCS1 family): 2 of 2 genomes (STM0522, b0511)
- allB (allantoinase): 2 of 2 genomes (STM0523, b0512)
- ybbY (putative allantoin transporter): 2 of 2 genomes (STM0524, b0513)
- glxK (glycerate kinase II): 2 of 2 genomes (STM0525, b0514)
- STM0520 (putative permease): 1 of 2 genomes (STM0520)
- ybbV (putative cytoplasmic protein): 1 of 2 genomes (STM0521)

Regulog: AllR - Enterobacteriales
Biological process: Allantoin utilization
Effector: Allantoin
Regulator family: IclR
